Reaction: coenzyme M-coenzyme B heterodisulfide (MNXM1145) + 2 an oxidized ferredoxin [iron-sulfur] cluster (MNXM178) + 2 a reduced factor 420 (MNXM5291) = 2 a reduced ferredoxin [iron-sulfur] cluster (MNXM169) + coenzyme M (MNXM399) + 2 an oxidized factor 420 (MNXM737667) + coenzyme B (MNXM921)
Not balanced or not checked.
Compounds:
- coenzyme M-coenzyme B heterodisulfide (MNXM1145; chebi:58411), C13H22NO10PS3, charge -4, SMILES C[C@@H](OP(=O)([O-])[O-])[C@H](NC(=O)CCCCCCSSCCS(=O)(=O)[O-])C(=O)[O-]
- an oxidized ferredoxin [iron-sulfur] cluster (MNXM178; metacycM:Oxidized-ferredoxins), Fe2S2*8, charge 2, SMILES [*][*][Fe+3]1([*][*])[S-2][Fe+3]([*][*])([*][*])[S-2]1
- a reduced factor 420 (MNXM5291; metacycM:Reduced-Factor-F420), C19H22N3O11P*, charge -1, SMILES [*]C(=O)[C@H](C)OP(=O)([O-])OC[C@@H](O)[C@@H](O)[C@@H](O)CN1C2=CC(O)=CC=C2CC2=C1NC(=O)NC2=O
- a reduced ferredoxin [iron-sulfur] cluster (MNXM169; metacycM:Reduced-ferredoxins), Fe2S2*8, charge 1, SMILES [*][*][Fe+2]1([*][*])[S-2][Fe+3]([*][*])([*][*])[S-2]1
- coenzyme M (MNXM399; chebi:58319), C2H5O3S2, charge -1, SMILES O=S(=O)([O-])CCS
- an oxidized factor 420 (MNXM737667; metacycM:Oxidized-Factor-F420), C19H20N3O11P*, charge -1, SMILES [*]C(=O)[C@H](C)OP(=O)([O-])OC[C@@H](O)[C@@H](O)[C@@H](O)CN1C2=CC(O)=CC=C2C=C2C(=O)NC(=O)N=C21
- coenzyme B (MNXM921; chebi:58596), C11H19NO7PS, charge -3, SMILES C[C@@H](OP(=O)([O-])[O-])[C@H](NC(=O)CCCCCCS)C(=O)[O-]

The same reaction in each source database:
- MetaCyc: coenzyme B + coenzyme M + 2 an oxidized factor 420 + 2 a reduced ferredoxin [iron-sulfur] cluster + 2 H+ <= CoB-CoM heterodisulfide + 2 a reduced factor 420 + 2 an oxidized ferredoxin [iron-sulfur] cluster

Names: coenzyme F420:CoB-CoM heterodisulfide,ferredoxin reductase
EC numbers: 1.8.98.4 (coenzyme F420:CoB-CoM heterodisulfide,ferredoxin reductase)
Source identifiers: MetaCyc RXN-18528
MetaNetX MNXR163971
